ELN
Organism: Homo sapiens
Identifier: P15502
Protein name: Elastin

Regulation collected from pathway and interaction resources:
FBLN5 (Fibulin-5) activates ELN [IntAct, Lit-BM-17, SIGNOR; PMID 19570982, 18267938]
EFEMP2 (EGF-containing fibulin-like extracellular matrix protein 2) activates ELN [IntAct, Lit-BM-17, SIGNOR, Wang; PMID 19570982]
Signalling regulators without a cited paper, each activates ELN: CTRL, IL13, TGFB1 [Wang]
Signalling regulators without a cited paper, each inhibits ELN: FGF2 [Wang]
FOSB+JUN complex represses transcription of ELN [ExTRI, GEREDB, NTNU.Curated, TRRUST; PMID 10559225, 11557580, 11967999, 12135766, 1281483, 1637804, 19682489]
FOSB+JUNB complex represses transcription of ELN [ExTRI, GEREDB, NTNU.Curated, TRRUST; PMID 10559225, 11557580, 11967999, 12135766, 1281483, 1637804, 19682489]
FOSB+JUND complex represses transcription of ELN [ExTRI, GEREDB, NTNU.Curated, TRRUST; PMID 10559225, 11557580, 11967999, 12135766, 1281483, 1637804, 19682489]
FOSL1+JUN complex represses transcription of ELN [ExTRI, GEREDB, NTNU.Curated, TRRUST; PMID 10559225, 11557580, 11967999, 12135766, 1281483, 1637804, 19682489]
FOSL1+JUNB complex represses transcription of ELN [ExTRI, GEREDB, NTNU.Curated, TRRUST; PMID 10559225, 11557580, 11967999, 12135766, 1281483, 1637804, 19682489]
FOSL1+JUND complex represses transcription of ELN [ExTRI, GEREDB, NTNU.Curated, TRRUST; PMID 10559225, 11557580, 11967999, 12135766, 1281483, 1637804, 19682489]
FOSL2+JUN complex represses transcription of ELN [ExTRI, GEREDB, NTNU.Curated, TRRUST; PMID 10559225, 11557580, 11967999, 12135766, 1281483, 1637804, 19682489]
FOSL2+JUNB complex represses transcription of ELN [ExTRI, GEREDB, NTNU.Curated, TRRUST; PMID 10559225, 11557580, 11967999, 12135766, 1281483, 1637804, 19682489]
FOSL2+JUND complex represses transcription of ELN [ExTRI, GEREDB, NTNU.Curated, TRRUST; PMID 10559225, 11557580, 11967999, 12135766, 1281483, 1637804, 19682489]
FOS+JUN complex represses transcription of ELN [ExTRI, GEREDB, NTNU.Curated, TRRUST; PMID 10559225, 11557580, 11967999, 12135766, 1281483, 1637804, 19682489]
FOS+JUNB complex represses transcription of ELN [ExTRI, GEREDB, NTNU.Curated, TRRUST; PMID 10559225, 11557580, 11967999, 12135766, 1281483, 1637804, 19682489]
FOS+JUND complex represses transcription of ELN [ExTRI, GEREDB, NTNU.Curated, TRRUST; PMID 10559225, 11557580, 11967999, 12135766, 1281483, 1637804, 19682489]
JUN complex represses transcription of ELN [ExTRI, GEREDB, NTNU.Curated, TRRUST; PMID 10559225, 11557580, 11967999, 12135766, 1281483, 1637804, 19682489]
JUNB complex represses transcription of ELN [ExTRI, GEREDB, NTNU.Curated, TRRUST; PMID 10559225, 11557580, 11967999, 12135766, 1281483, 1637804, 19682489]
JUNB+JUND complex represses transcription of ELN [ExTRI, GEREDB, NTNU.Curated, TRRUST; PMID 10559225, 11557580, 11967999, 12135766, 1281483, 1637804, 19682489]
JUND complex represses transcription of ELN [ExTRI, GEREDB, NTNU.Curated, TRRUST; PMID 10559225, 11557580, 11967999, 12135766, 1281483, 1637804, 19682489]
JUN+JUNB complex represses transcription of ELN [ExTRI, GEREDB, NTNU.Curated, TRRUST; PMID 10559225, 11557580, 11967999, 12135766, 1281483, 1637804, 19682489]
JUN+JUND complex represses transcription of ELN [ExTRI, GEREDB, NTNU.Curated, TRRUST; PMID 10559225, 11557580, 11967999, 12135766, 1281483, 1637804, 19682489]
JUN (Transcription factor Jun) represses transcription of ELN [ExTRI, NTNU.Curated, RegNetwork, TRED, TRRUST, DoRothEA confidence A; PMID 10559225, 11557580, 11967999, 12135766, 1281483, 1637804]
SP1 (Transcription factor Sp1) induces transcription of ELN [ENCODE-distal, ExTRI, NTNU.Curated; PMID 12055073, 21880723, 7896792]
FOSL1 (Fos-related antigen 1) represses transcription of ELN [ExTRI, GEREDB, NTNU.Curated, TFe, DoRothEA confidence A; PMID 10559225, 19682489]
AR (Androgen receptor) regulates transcription of ELN [HTRIdb; PMID 20610535]
NFKB1 complex represses transcription of ELN [ExTRI, NTNU.Curated; PMID 12055073]
NFKB1+NFKB2 complex represses transcription of ELN [ExTRI, NTNU.Curated; PMID 12055073]
NFKB1+REL complex represses transcription of ELN [ExTRI, NTNU.Curated; PMID 12055073]
NFKB1+RELA complex represses transcription of ELN [ExTRI, NTNU.Curated; PMID 12055073]
NFKB1+RELB complex represses transcription of ELN [ExTRI, NTNU.Curated; PMID 12055073]
NFKB2 complex represses transcription of ELN [ExTRI, NTNU.Curated; PMID 12055073]
NFKB2+REL complex represses transcription of ELN [ExTRI, NTNU.Curated; PMID 12055073]
NFKB2+RELA complex represses transcription of ELN [ExTRI, NTNU.Curated; PMID 12055073]
NFKB2+RELB complex represses transcription of ELN [ExTRI, NTNU.Curated; PMID 12055073]
REL complex represses transcription of ELN [ExTRI, NTNU.Curated; PMID 12055073]
RELA complex represses transcription of ELN [ExTRI, NTNU.Curated; PMID 12055073]
RELA (Transcription factor p65) represses transcription of ELN [ExTRI, NTNU.Curated; PMID 12055073]
RELA+RELB complex represses transcription of ELN [ExTRI, NTNU.Curated; PMID 12055073]
RELB complex represses transcription of ELN [ExTRI, NTNU.Curated; PMID 12055073]
REL+RELA complex represses transcription of ELN [ExTRI, NTNU.Curated; PMID 12055073]
REL+RELB complex represses transcription of ELN [ExTRI, NTNU.Curated; PMID 12055073]
Transcription factors without a cited paper, each regulates transcription of ELN: CEBPA [PAZAR, RegNetwork, TRED, DoRothEA confidence A]
hsa-miR-195-5p targets the mRNA of ELN [miRTarBase; PMID 25201911]
Binding partners, no direction known: ELANE [HPRD, InnateDB; PMID 10471600, 10544250]; FBLN1 [HPRD, SPIKE; PMID 10544250, 16713569]; FBLN2 [HPRD, SPIKE; PMID 10544250, 16713569]; FBN1 [HINT, HPRD, Lit-BM-17; PMID 10825173, 19570982]; LGALS3 [HPRD, InnateDB; PMID 10536372]; LOX [HINT, HPRD, Lit-BM-17; PMID 12686141, 19570982, 6912069]; NID2 [HPRD, InnateDB; PMID 10544250]

Intercellular roles and location: ecm, extracellular, intracellular, secreted, transmembrane